Regulon: PckR regulon
Species: Azorhizobium caulinodans ORS 571
Database: RegPrecise 3
Biological process: Central carbohydrate metabolism
Regulator family: LacI
Regulator locus tag: AZC_4468
Regulog: PckR - Rhizobiales
Regulator type: Transcription factor
Regulation mode: repressor
Size: 2 genes in 2 operons
Method: comparative genomics reconstruction; positions are relative to the first gene's start codon

Regulated operons:
- pckA. Site: AAATTCAAACGATTTGAACG at -128 (score 5.2). Genes: pckA (AZC_4063): Phosphoenolpyruvate carboxykinase (EC 4.1.1.49).
- hpr. Site: TGATTAAAACGATTGAACTA at -100 (score 5.1). Genes: hpr (AZC_4207): Glyoxylate reductase (EC 1.1.1.79) / Hydroxypyruvate reductase (EC 1.1.1.81).
